Curated chemical-gene interactions, Comparative Toxicogenomics Database
Organism: Mus musculus

Effects on cell and tissue processes:
- [3-(2-hydroxy-4-(1,1-dimethylheptyl)phenyl)-4-(3-hydroxypropyl)cyclohexanol affects arachidonic acid metabolic process] which results in decreased abundance of the compound, in Corpus Striatum (PMID 30542263)
- [3-(2-hydroxy-4-(1,1-dimethylheptyl)phenyl)-4-(3-hydroxypropyl)cyclohexanol affects arachidonic acid metabolic process] which results in decreased abundance of the compound, in Hippocampus (PMID 30542263)
- [3-(2-hydroxy-4-(1,1-dimethylheptyl)phenyl)-4-(3-hydroxypropyl)cyclohexanol affects arachidonic acid metabolic process] which results in decreased abundance of the compound, in Cerebellum (PMID 30542263)
- [3-(2-hydroxy-4-(1,1-dimethylheptyl)phenyl)-4-(3-hydroxypropyl)cyclohexanol affects arachidonic acid metabolic process] which results in decreased abundance of the compound, in Thalamus (PMID 30542263)
- [3-(2-hydroxy-4-(1,1-dimethylheptyl)phenyl)-4-(3-hydroxypropyl)cyclohexanol affects arachidonic acid metabolic process] which results in decreased abundance of the compound, in Cerebral Cortex (PMID 30542263)
- [3-(2-hydroxy-4-(1,1-dimethylheptyl)phenyl)-4-(3-hydroxypropyl)cyclohexanol affects arachidonic acid metabolic process] which results in decreased abundance of the compound, in Hypothalamus (PMID 30542263)
- [3-(2-hydroxy-4-(1,1-dimethylheptyl)phenyl)-4-(3-hydroxypropyl)cyclohexanol affects arachidonic acid metabolic process] which results in decreased abundance of the compound, in Mesencephalon (PMID 30542263)
- [Dronabinol affects lipid metabolic process] which results in decreased abundance of the compound, in Cerebellum (PMID 29408467)
- [Dronabinol affects lipid metabolic process] which results in decreased abundance of the compound, in Thalamus (PMID 29408467)

Compound: N-arachidonoylalanine (MeSH C483476)
